glutamine biosynthesis II

Organism: Mus musculus
Source: MouseCyc (gene list; steps from MetaCyc)

Genes (5): Glud1, Glud-ps, Glul, Glns-ps1, Lgsn

Identifier: GLUTAMINE-SYN2-PWY
